One subsystem of iEcHS_1320, a genome-scale metabolic model of Escherichia coli HS: 1 reaction and 5 genes.

- Hydrogen + O2 + Phenylacetyl-CoA → 1,2-Dihydroxy-1,2-dihydrophenylacetyl-CoA in the cytosol. Phenylacetyl-CoA oxygenase/reductase, encoded by paaI [EcHS_A1477] and paaK [EcHS_A1479] and paaH [EcHS_A1476] and paaJ [EcHS_A1478] and paaG [EcHS_A1475]. MetaNetX MNXR102613.

Genes: paaI, paaK, paaH, paaJ, paaG

Subsystem: Phenylalanine Metabolism